Regulated entity: STAT5A
Type: protein
Organism: Homo sapiens
Identifier: P42229
Protein name: Signal transducer and activator of transcription 5A

Curated causal relations that act on it:
CSF2RA (Granulocyte-macrophage colony-stimulating factor receptor subunit alpha) up-regulates STAT5A (indirect).
  Evidence (PMID 7716810; Homo sapiens): A major pathway which mediates the effects of gm-csf on macrophages involves activation of the latent transcription factor stat5a via a janus kinase 2 (jak2)-dependent pathway.

IL3RA (Interleukin-3 receptor subunit alpha) up-regulates STAT5A (indirect).
  Evidence (PMID 15795318; Homo sapiens): We previously demonstrated that integrin-dependent adhesion activates stat5a, a well known target of il-3-mediated signaling

IL4R (Interleukin-4 receptor subunit alpha) up-regulates STAT5A.
  Evidence (PMID 20824124; Homo sapiens): Several cytokine receptors share subchains and targets. For example, the common gamma chain (CGC) is shared by IL2, IL4, IL7, IL9 and IL15 receptors that lead to the activation of STAT5

EGFR (Epidermal growth factor receptor) up-regulates STAT5A by binding.
  Evidence (PMID 10358079; Homo sapiens, A-431 cell): We identified stat5 as a direct binding partner to egfr and erbb4 and discovered new recognition motifs for shc and stat5.Egf stimulation and subsequent phosphorylation of egfr at tyrosine y978, y998 and y869 would then subsequently lead to recruitment and activation of stat5.
  Evidence (PMID 16729043; Homo sapiens): We identified stat5 as a direct binding partner to egfr and erbb4 and discovered new recognition motifs for shc and stat5.Egf stimulation and subsequent phosphorylation of egfr at tyrosine y978, y998 and y869 would then subsequently lead to recruitment and activation of stat5.

ERBB4 (Receptor tyrosine-protein kinase erbB-4) up-regulates STAT5A by binding.
  Evidence (PMID 16729043; Homo sapiens): We identified stat5 as a direct binding partner to egfr and erbb4 and discovered new recognition motifs for shc and stat5.

NCOA1 (Nuclear receptor coactivator 1) up-regulates STAT5A by binding.
  Evidence (PMID 12954634; Homo sapiens, breast): Ncoa-1/src-1 is an essential coactivator of stat5 that binds to the fdl motif in the alpha-helical region of the stat5 transactivation domain.

NR3C1 (Glucocorticoid receptor) up-regulates STAT5A by binding.
  Evidence (PMID 8878484; Homo sapiens): We show here that the glucocorticoid receptor can act as a transcriptional co-activator for stat5 and enhance stat5-dependent transcription. Stat5 forms a complex with the gluco-corticoid receptor which binds to dna independently of the gre. This complex formation between stat5 and the glucocorticoid receptor diminishes the glucocorticoid response of a gre-con-taining promoter.

STAP1 (Signal-transducing adaptor protein 1) up-regulates the activity of STAT5A by binding.
  Evidence (PMID 10679268; Homo sapiens, HEK-293 cell): STAP-1 was tyrosine-phosphorylated by activated c-kit. An in vitro binding assay suggested that the STAP-1 SH2 domain interacted with several tyrosine-phosphorylated proteins including c-kit and STAT5. These suggest that STAP-1 functions as an adaptor molecule downstream of c-kit in hematopoietic stem cells.

PTPRG (Receptor-type tyrosine-protein phosphatase gamma) up-regulates the activity of STAT5A by dephosphorylation at Tyr694 (LAKAVDGyVKPQIKQ).
  Evidence (PMID 25624455; in vitro): PTPRG activation by the P1-WD peptide affected the tyrosine phosphorylation of several signaling molecules. Data analysis identified 31 molecules whose phosphorylation was modified in a statistically significant manner (Table I). inhibition of ABL1, BMX, BTK, DAB1, ITGB1, JAK2, KDR, KIT, LIMK1, MET, PDGFRB, SHC1, and VCL correlates with tyrosine dephosphorylation. In contrast, SRC inhibition correlates with hyperphosphorylation of the inhibitory Tyr530 residue and with dephosphorylation of the activatory Tyr419. Moreover, CDK2 and CTTN inhibition correlates with a hyperphosphorylation of the inhibitory Tyr15 and Tyr470, respectively. In contrast, a subgroup of 13 proteins, including BLNK, DOK2, ERBB2, GRIN2B, INSR, PDGFRA, PRKCD, PXN, STAT1, STAT2, STAT3, STAT5A, and ZAP70, appears to be activated by PTPRG activity.

BCR-ABL (fusion protein) up-regulates the activity of STAT5A by phosphorylation.
  Evidence (PMID 8642285; Mus musculus, 32D cell): Phosphorylation of STAT1 and STAT5 was directly due to the tyrosine kinase activity of Bcr/Abl since it could be activated or deactivated by temperature shifting of cells expressing the Bcr/Abl ts mutant.These data suggest that STATs can be activated directly by Bcr/Abl, possibly bypassing JAK family kinase activation.

BTK (Tyrosine-protein kinase BTK) up-regulates the activity of STAT5A by phosphorylation at Tyr694 (LAKAVDGyVKPQIKQ).
  Evidence (PMID 11413148; in vitro): Ectopically expressed BTK kinase domain was capable of tyrosine-phosphorylating STAT5A both in vitro and in vivo. BTK-mediated tyrosine phosphorylation of ectopically expressed wild type (but not Tyr(694) mutant) STAT5A enhanced its DNA binding activity.

ERBB4 (Receptor tyrosine-protein kinase erbB-4) up-regulates the activity of STAT5A by phosphorylation at Tyr694 (LAKAVDGyVKPQIKQ).
  Evidence (PMID 15863494; Homo sapiens): ERBB4 directly activates STAT5A, in part, through phosphorylation of STAT5A at the regulatory Tyr-694. ERBB4/HER4 potentiates STAT5A transcriptional activity by regulating novel STAT5A serine phosphorylation events.

ERK1/2 (protein family: MAPK3, MAPK1) up-regulates STAT5A by phosphorylation.
  Evidence (PMID 10194762; Homo sapiens, ovary; inferred from 70% family members): Serine 780 is the only substrate in full-length stat5a for active erk

FLT3 (Receptor-type tyrosine-protein kinase FLT3) up-regulates the activity of STAT5A by phosphorylation at Tyr694 (LAKAVDGyVKPQIKQ).
  Evidence (PMID 12796379; Mus musculus, BA/F3 cell): FLT3-ITDs induced a strong activation of STAT5. FLT3-ITD mutants induce an autophosphorylation of the receptor, interleukin 3-independent growth in Ba/F3 cells, and a strong STAT5 and mitogen-activated protein kinase (MAPK) activation.
  Evidence (PMID 17356133; Mus musculus, 32D cell): in vitro kinase assays revealed that STAT5 is a direct target of Flt3

Gbeta (protein family: GNB5, GNB3, GNB1, GNB2, GNB4) up-regulates STAT5A by phosphorylation.
  Evidence (PMID 10194762; Homo sapiens, ovary; inferred from 70% family members): Serine 780 is the only substrate in full-length stat5a for active erk

JAK2 (Tyrosine-protein kinase JAK2) up-regulates the activity of STAT5A by phosphorylation.
  Evidence (PMID 9575217; Homo sapiens, macrophage): Jak2 kinase induces tyrosine phosphorylation, dimerization, nuclear translocation, and dna binding of a concomitantly expressed stat5 protein

JAK2 (Tyrosine-protein kinase JAK2) up-regulates STAT5A by phosphorylation at Tyr694 (LAKAVDGyVKPQIKQ).
  Evidence (PMID 9575217; Saccharomyces cerevisiae): Our mutational analysis suggests that the Stat5 SH2 domain is essential for the interaction with Jak2 and that the kinase domain of Jak2 is sufficient for Jak2-Stat5 interaction. Therefore, the Jak kinase domain may be all that is needed to cause Stat phosphorylation in situations where receptor docking is dispensable. [...] Most obviously, mutation of Tyr694 (Stat5a) or Tyr699 (Stat5b) to phenylalanine abolishes phosphorylation

JAK3 (Tyrosine-protein kinase JAK3) up-regulates STAT5A by phosphorylation at Tyr694 (LAKAVDGyVKPQIKQ).
  Evidence (PMID 19088846; Homo sapiens): For these assays, coexpression of wt jak3 with stat5a was found to result in tyrosine phosphorylation of stat5a (lane 2) mediated by jak3, since stat5a coexpressed with the kinase-inactive k855a mutant form of jak3 was not tyrosine phosphorylated.
  Evidence (PMID 18250158; Homo sapiens): For these assays, coexpression of wt jak3 with stat5a was found to result in tyrosine phosphorylation of stat5a (lane 2) mediated by jak3, since stat5a coexpressed with the kinase-inactive k855a mutant form of jak3 was not tyrosine phosphorylated.

MAPK1 (Mitogen-activated protein kinase 1) up-regulates STAT5A by phosphorylation at Ser780 (DSLDSRLsPPAGLFT).
  Evidence (PMID 10194762; Homo sapiens, ovary): Gh treatment of chinese hamster ovary cells stably transfected with the gh receptor (choa cells) led to rapid and transient activation of both stat5a and erk1 and erk2. these observations show, for the first time, direct physical interaction between erk and stat5a and also clearly identify serine 780 as a target for erk.

MAPK3 (Mitogen-activated protein kinase 3) up-regulates STAT5A by phosphorylation at Ser780 (DSLDSRLsPPAGLFT).
  Evidence (PMID 10194762; Homo sapiens, ovary): Serine 780 is the only substrate in full-length stat5a for active erk

SRC (Proto-oncogene tyrosine-protein kinase Src) up-regulates STAT5A by phosphorylation at Tyr694 (LAKAVDGyVKPQIKQ).
  Evidence (PMID 11641791; Homo sapiens): Src can thus directly tyrosine-phosphorylate the activation site of stat5 (tyr 694 in stat5a), and src may contribute to epo-induced signal transduction via stat5.

pimozide (chemical) down-regulates the activity of STAT5A by chemical inhibition.
  Evidence (PMID 23264850; Homo sapiens, acute myeloid leukemia cell): We have identified the psychotropic drug pimozide as an effective inhibitor of STAT5 function. Pimozide inhibits the tyrosine phosphorylation of STAT5, leading to the death of AML cells through the induction of apoptosis.

ponatinib (chemical) down-regulates the activity of STAT5A by chemical inhibition.
  Evidence (PMID 23539538; Homo sapiens, mast cell): Ponatinib was found to inhibit the kinase activity of KIT G560V and KIT D816V in the human mast cell leukemia cell line HMC-1. In addition, ponatinib was found to block Lyn- and STAT5 activity in neoplastic mast cells

PTEN (Phosphatidylinositol 3,4,5-trisphosphate 3-phosphatase and dual-specificity protein phosphatase PTEN) down-regulates STAT5A by dephosphorylation.
  Evidence (PMID 20596030; Homo sapiens): The forced expression of pten in the eol-1r cells dephosphorylated akt, erk and stat5 /eol-1r cells showed epigenetic silencing of the phosphatase and tensin homolog deleted on chromosome ten (pten) gene. Exposure of eol-1r cells to imatinib failed to dephosphorylate akt, erk and stat5, although pdgfr? Was effectively inactivated. The forced expression of pten negatively regulated these signal pathways and sensitized eol-1r cells to imatinib.

PTPN1 (Tyrosine-protein phosphatase non-receptor type 1) down-regulates the activity of STAT5A by dephosphorylation at Tyr694 (LAKAVDGyVKPQIKQ).
  Evidence (PMID 10993888; Chlorocebus aethiops): A Cytosolic Protein-tyrosine Phosphatase PTP1B Specifically Dephosphorylates and Deactivates Prolactin-activated STAT5a and STAT5b

PTPN2 (Tyrosine-protein phosphatase non-receptor type 2) down-regulates the activity of STAT5A by dephosphorylation.
  Evidence (PMID 15780598; Homo sapiens): Upon ligand binding, IL-2R , IL-6R or LeptinR , IFN-_R , IFN-_R and PRLR or growth hormone (GH) receptor associated JAKs become activated. These JAKs mediate phosphorylation of specific tyrosine residues and recruit STATs. Activated STATs are released from the receptor and translocate to the nucleus. PTP1B dephosphorylates JAK2, TYK2 and STAT5 . The 45-kDa form of TC-PTP was shown to dephosphorylate JAK1 and JAK3 as well as STAT1, STAT3 and STAT5.